Reaction: NADH + H(+) + 3-(3,5-diiodo-4-hydroxyphenyl)pyruvate = 3-(3,5-diiodo-4-hydroxyphenyl)lactate + NAD(+)
Mass and charge balanced.
Compounds:
- NADH (MNXM10; chebi:57945), C21H27N7O14P2, charge -2, SMILES NC(=O)C1=CN([C@@H]2O[C@H](COP(=O)([O-])OP(=O)([O-])OC[C@H]3O[C@@H](N4C=NC5=C4N=CN=C5N)[C@H](O)[C@@H]3O)[C@@H](O)[C@H]2O)C=CC1
- H(+) (MNXM1; mnx:PROTON), H, charge 1, SMILES [H+]
- 3-(3,5-diiodo-4-hydroxyphenyl)pyruvate (MNXM2296; chebi:58023), C9H4I2O4, charge -2, SMILES O=C([O-])C(=O)CC1=CC(I)=C([O-])C(I)=C1
- 3-(3,5-diiodo-4-hydroxyphenyl)lactate (MNXM4322; chebi:57647), C9H6I2O4, charge -2, SMILES O=C([O-])C(O)CC1=CC(I)=C([O-])C(I)=C1
- NAD(+) (MNXM8; chebi:57540), C21H26N7O14P2, charge -1, SMILES NC(=O)C1=CC=C[N+]([C@@H]2O[C@H](COP(=O)([O-])OP(=O)([O-])OC[C@H]3O[C@@H](N4C=NC5=C4N=CN=C5N)[C@H](O)[C@@H]3O)[C@@H](O)[C@H]2O)=C1

The same reaction in each source database:
- KEGG: 3-(3,5-Diiodo-4-hydroxyphenyl)lactate + NAD+ <=> 3,5-Diiodo-4-hydroxyphenylpyruvate + NADH + H+
- MetaCyc: diiodo-4-hydroxyphenyl-lactate + NAD+ = H+ + diiodo-4-hydroxyphenylpyruvate + NADH
- Rhea: 3-(3,5-diiodo-4-hydroxyphenyl)lactate + NAD(+) = 3-(3,5-diiodo-4-hydroxyphenyl)pyruvate + NADH + H(+)
- SABIO-RK: NAD+ + 3-(3,5-Diiodo-4-hydroxyphenyl)lactate = NADH + H+ + 3,5-Diiodo-4-hydroxyphenylpyruvate
- ModelSEED: NAD + 3-(3,5-Diiodo-4-hydroxyphenyl)lactate = NADH + H+ + 3,5-Diiodo-4-hydroxyphenylpyruvate

Names: 3-(3,5-diiodo-4-hydroxyphenyl)lactate:NAD+ oxidoreductase; 3-(3,5-Diiodo-4-hydroxyphenyl)lactate:NAD+ oxidoreductase; 2-oxo acid reductase; KAR; R03431; aromatic alpha-keto acid; diiodophenylpyruvate reductase
EC numbers: 1.1.1.96 (Transferred entry: 1.1.1.37)
Source identifiers: KEGG R03431, MetaCyc DIIODOPHENYLPYRUVATE-REDUCTASE-RXN, Rhea 20293, SABIO-RK 3228, ModelSEED rxn02459
MetaNetX MNXR108165
